ATM-NFKB-regulated signaling network causing the adaptive resistance to IR in normal human skin epithelial HK18 cells
ATM-NF-κB Connection as a Target for Tumor Radiosensitization. Kazi Mokim Ahmed, et al. Curr Cancer Drug Targets. ;7(4):335-342. PMC4156318, S2

ATM-NF-κB-regulated signaling network causing the adaptive resistance to IR in normal human skin epithelial HK18 cells. Low level radiation induces ATM-NF-κB p65 interaction through NF-κB activation by an ATM-dependent fashion (ATM/unknown kinase/MEK/ERK pathway). These events result in up-regulation of 14-3-3s and cyclins, and a reduction of 14-3-3ζ-cyclin D1 complex. Overall, these results demonstrate a novel molecular events of adaptive radioresistance involving ATM-NF-κB connection in human keratinocytes.

Possible Homo sapiens genes, matched automatically to the figure's text: ATM, CCNB1, CCND1
